Caption: Schematic diagram of the therapeutic mechanisms of repetitive magnetic stimulation (rMS) following ischemia/reperfusion (I/R) injury. High-frequency rMS increases cell proliferation and mediates the protective effects against apoptosis induced by I/R injury. In addition to enhancing the Ca2+–calmodulin-dependent protein kinase II (CaMKII)–cAMP-response element binding protein (CREB) signaling pathway by high-frequency rMS, it also results in activation of brain-derived neurotrophic factor (BDNF) expression and synaptic plasticity in I/R injury.
Paper: The Differential Effects of Repetitive Magnetic Stimulation in an In Vitro Neuronal Model of Ischemia/Reperfusion Injury. Ahreum Baek, et al. Front Neurol. 2018;9:50. PMC5816832, F7
Pathway figure: Therapeutic mechanisms of repetitive magnetic stimulation (rMS) following ischemia/reperfusion (I/R) injury
